Reaction: NADH (MNXM10) + 1-deoxy-L-fructose (MNXM165482) = 1-Deoxy-D-mannitol (MNXM1100057) + NAD(+) (MNXM8)
Not balanced or not checked.
Compounds:
- NADH (MNXM10; chebi:57945), C21H27N7O14P2, charge -2, SMILES NC(=O)C1=CN([C@@H]2O[C@H](COP(=O)([O-])OP(=O)([O-])OC[C@H]3O[C@@H](N4C=NC5=C4N=CN=C5N)[C@H](O)[C@@H]3O)[C@@H](O)[C@H]2O)C=CC1
- 1-deoxy-L-fructose (MNXM165482; chebi:194162), C6H12O5, charge 0, SMILES CC(=O)[C@@H](O)[C@H](O)[C@H](O)CO
- 1-Deoxy-D-mannitol (MNXM1100057; sabiorkM:30692)
- NAD(+) (MNXM8; chebi:57540), C21H26N7O14P2, charge -1, SMILES NC(=O)C1=CC=C[N+]([C@@H]2O[C@H](COP(=O)([O-])OP(=O)([O-])OC[C@H]3O[C@@H](N4C=NC5=C4N=CN=C5N)[C@H](O)[C@@H]3O)[C@@H](O)[C@H]2O)=C1

The same reaction in each source database:
- SABIO-RK: NAD+ + 1-Deoxy-D-mannitol = NADH + H+ + 1-Deoxy-D-fructose

Names: L-iditol 2-dehydrogenase
EC numbers: 1.1.1.14 (L-iditol 2-dehydrogenase)
Source identifiers: SABIO-RK 14798
MetaNetX MNXR172622
